Ligand: Retinal
Organism: Homo sapiens

Receptors in cell-cell communication lists:
1. ACKR3 (Atypical chemokine receptor 3): listed by MetaLinksDB; metabolite binding; score 322
2. ADORA1 (Adenosine receptor A1): listed by MetaLinksDB; metabolite binding; score 322
3. ADORA2A (Adenosine receptor A2a): listed by MetaLinksDB; metabolite binding; score 322
4. ADORA2B (Adenosine receptor A2b): listed by MetaLinksDB; metabolite binding; score 322
5. ADRA1A (Alpha-1A adrenergic receptor): listed by MetaLinksDB; metabolite binding; score 322
6. ADRA1B (Alpha-1B adrenergic receptor): listed by MetaLinksDB; metabolite binding; score 322
7. ADRA1D (Alpha-1D adrenergic receptor): listed by MetaLinksDB; metabolite binding; score 322
8. ADRA2A (Alpha-2A adrenergic receptor): listed by MetaLinksDB; metabolite binding; score 322
9. ADRA2C (Alpha-2C adrenergic receptor): listed by MetaLinksDB; metabolite binding; score 322
10. ADRB1 (Beta-1 adrenergic receptor): listed by MetaLinksDB; metabolite binding; score 377
11. ADRB2 (Beta-2 adrenergic receptor): listed by MetaLinksDB; metabolite binding; score 422
12. ADRB3 (Beta-3 adrenergic receptor): listed by MetaLinksDB; metabolite binding; score 377
13. AGTR1 (Type-1 angiotensin II receptor): listed by MetaLinksDB; metabolite binding; score 322
14. AGTR2 (Type-2 angiotensin II receptor): listed by MetaLinksDB; metabolite binding; score 322
15. APLNR (Apelin receptor): listed by MetaLinksDB; metabolite binding; score 322
16. AVPR1A (Vasopressin V1a receptor): listed by MetaLinksDB; metabolite binding; score 322
17. AVPR1B (Vasopressin V1b receptor): listed by MetaLinksDB; metabolite binding; score 322
18. AVPR2 (Vasopressin V2 receptor): listed by MetaLinksDB; metabolite binding; score 322
19. BDKRB1 (B1 bradykinin receptor): listed by MetaLinksDB; metabolite binding; score 322
20. BRS3 (Bombesin receptor subtype-3): listed by MetaLinksDB; metabolite binding; score 322
21. CCKAR (Cholecystokinin receptor type A): listed by MetaLinksDB; metabolite binding; score 322
22. CCKBR (Gastrin/cholecystokinin type B receptor): listed by MetaLinksDB; metabolite binding; score 322
23. CCR1 (C-C chemokine receptor type 1): listed by MetaLinksDB; metabolite binding; score 322
24. CCR3 (C-C chemokine receptor type 3): listed by MetaLinksDB; metabolite binding; score 322
25. CCR4 (C-C chemokine receptor type 4): listed by MetaLinksDB; metabolite binding; score 322
26. CCR5 (C-C chemokine receptor type 5): listed by MetaLinksDB; metabolite binding; score 322
27. CCR9 (C-C chemokine receptor type 9): listed by MetaLinksDB; metabolite binding; score 384
28. CNR1 (Cannabinoid receptor 1): listed by MetaLinksDB; metabolite binding; score 322
29. CNR2 (Cannabinoid receptor 2): listed by MetaLinksDB; metabolite binding; score 322
30. CXCR4 (C-X-C chemokine receptor type 4): listed by MetaLinksDB; metabolite binding; score 322
31. CXCR6 (C-X-C chemokine receptor type 6): listed by MetaLinksDB; metabolite binding; score 322
32. DRD2 (Dopamine receptor D2): listed by MetaLinksDB; metabolite binding; score 322
33. DRD3 (Dopamine receptor D3): listed by MetaLinksDB; metabolite binding; score 322
34. DRD4 (Dopamine receptor D4): listed by MetaLinksDB; metabolite binding; score 322
35. DRD5 (Dopamine receptor D5): listed by MetaLinksDB; metabolite binding; score 322
36. EDNRA (Endothelin-1 receptor): listed by MetaLinksDB; metabolite binding; score 322
37. EDNRB (Endothelin receptor type B): listed by MetaLinksDB; metabolite binding; score 322
38. FFAR4 (Free fatty acid receptor 4): listed by MetaLinksDB; metabolite binding; score 322
39. GALR1 (Galanin receptor type 1): listed by MetaLinksDB; metabolite binding; score 322
40. GALR2 (Galanin receptor type 2): listed by MetaLinksDB; metabolite binding; score 322
41. GALR3 (Galanin receptor type 3): listed by MetaLinksDB; metabolite binding; score 322
42. GHSR (Growth hormone secretagogue receptor type 1): listed by MetaLinksDB; metabolite binding; score 322
43. GNRHR (Gonadotropin-releasing hormone receptor): listed by MetaLinksDB; metabolite binding; score 322
44. GPR119 (Glucose-dependent insulinotropic receptor): listed by MetaLinksDB; metabolite binding; score 322
45. GPR12 (G protein-coupled receptor 12): listed by MetaLinksDB; metabolite binding; score 322
46. GPR135 (G protein-coupled receptor 135): listed by MetaLinksDB; metabolite binding; score 322
47. GPR139 (Probable G protein-coupled receptor 139): listed by MetaLinksDB; metabolite binding; score 322
48. GPR142 (G protein-coupled receptor 142): listed by MetaLinksDB; metabolite binding; score 322
49. GPR148 (Probable G protein-coupled receptor 148): listed by MetaLinksDB; metabolite binding; score 322
50. GPR150 (Probable G protein-coupled receptor 150): listed by MetaLinksDB; metabolite binding; score 322
51. GPR151 (G protein-coupled receptor 151): listed by MetaLinksDB; metabolite binding; score 322
52. GPR173 (Probable G protein-coupled receptor 173): listed by MetaLinksDB; metabolite binding; score 322
53. GPR176 (G protein-coupled receptor 176): listed by MetaLinksDB; metabolite binding; score 322
54. GPR19 (Probable G protein-coupled receptor 19): listed by MetaLinksDB; metabolite binding; score 322
55. GPR22 (G protein-coupled receptor 22): listed by MetaLinksDB; metabolite binding; score 322
56. GPR26 (G protein-coupled receptor 26): listed by MetaLinksDB; metabolite binding; score 322
57. GPR27 (Probable G protein-coupled receptor 27): listed by MetaLinksDB; metabolite binding; score 322
58. GPR3 (G protein-coupled receptor 3): listed by MetaLinksDB; metabolite binding; score 322
59. GPR37 (Prosaposin receptor GPR37): listed by MetaLinksDB; metabolite binding; score 322
60. GPR37L1 (G protein-coupled receptor 37-like 1): listed by MetaLinksDB; metabolite binding; score 322
61. GPR39 (G protein-coupled receptor 39): listed by MetaLinksDB; metabolite binding; score 322
62. GPR45 (Probable G protein-coupled receptor 45): listed by MetaLinksDB; metabolite binding; score 322
63. GPR52 (G protein-coupled receptor 52): listed by MetaLinksDB; metabolite binding; score 322
64. GPR6 (G protein-coupled receptor 6): listed by MetaLinksDB; metabolite binding; score 322
65. GPR61 (G protein-coupled receptor 61): listed by MetaLinksDB; metabolite binding; score 322
66. GPR62 (G protein-coupled receptor 62): listed by MetaLinksDB; metabolite binding; score 322
67. GPR63 (Probable G protein-coupled receptor 63): listed by MetaLinksDB; metabolite binding; score 322
68. GPR65 (G protein-coupled receptor 65): listed by MetaLinksDB; metabolite binding; score 322
69. GPR78 (G protein-coupled receptor 78): listed by MetaLinksDB; metabolite binding; score 322
70. GPR83 (G protein-coupled receptor 83): listed by MetaLinksDB; metabolite binding; score 322
71. GPR84 (G protein-coupled receptor 84): listed by MetaLinksDB; metabolite binding; score 322
72. GPR85 (Probable G protein-coupled receptor 85): listed by MetaLinksDB; metabolite binding; score 322
73. GPR88 (G protein-coupled receptor 88): listed by MetaLinksDB; metabolite binding; score 322
74. GRPR (Gastrin-releasing peptide receptor): listed by MetaLinksDB; metabolite binding; score 322
75. HCRTR1 (Orexin/Hypocretin receptor type 1): listed by MetaLinksDB; metabolite binding; score 322
76. HCRTR2 (Orexin receptor type 2): listed by MetaLinksDB; metabolite binding; score 322
77. HRH2 (Histamine H2 receptor): listed by MetaLinksDB; metabolite binding; score 322
78. HRH3 (Histamine H3 receptor): listed by MetaLinksDB; metabolite binding; score 322
79. HRH4 (Histamine H4 receptor): listed by MetaLinksDB; metabolite binding; score 322
80. HTR1A (5-hydroxytryptamine receptor 1A): listed by MetaLinksDB; metabolite binding; score 322
81. HTR1B (5-hydroxytryptamine receptor 1B): listed by MetaLinksDB; metabolite binding; score 322
82. HTR1E (5-hydroxytryptamine receptor 1E): listed by MetaLinksDB; metabolite binding; score 322
83. HTR1F (5-hydroxytryptamine receptor 1F): listed by MetaLinksDB; metabolite binding; score 322
84. HTR2B (5-hydroxytryptamine receptor 2B): listed by MetaLinksDB; metabolite binding; score 322
85. HTR2C (5-hydroxytryptamine receptor 2C): listed by MetaLinksDB; metabolite binding; score 322
86. HTR4 (5-hydroxytryptamine receptor 4): listed by MetaLinksDB; metabolite binding; score 322
87. HTR5A (5-hydroxytryptamine receptor 5A): listed by MetaLinksDB; metabolite binding; score 322
88. HTR6 (5-hydroxytryptamine receptor 6): listed by MetaLinksDB; metabolite binding; score 322
89. HTR7 (5-hydroxytryptamine receptor 7): listed by MetaLinksDB; metabolite binding; score 322
90. KISS1R (KiSS-1 receptor): listed by MetaLinksDB; metabolite binding; score 322
91. LPAR1 (Lysophosphatidic acid receptor 1): listed by MetaLinksDB; metabolite binding; score 322
92. LPAR2 (Lysophosphatidic acid receptor 2): listed by MetaLinksDB; metabolite binding; score 322
93. LPAR3 (Lysophosphatidic acid receptor 3): listed by MetaLinksDB; metabolite binding; score 322
94. LTB4R (Leukotriene B4 receptor 1): listed by MetaLinksDB; metabolite binding; score 322
95. LTB4R2 (Leukotriene B4 receptor 2): listed by MetaLinksDB; metabolite binding; score 322
96. MC1R (Melanocyte-stimulating hormone receptor): listed by MetaLinksDB; metabolite binding; score 322
97. MC2R (Adrenocorticotropic hormone receptor): listed by MetaLinksDB; metabolite binding; score 322
98. MC3R (Melanocortin receptor 3): listed by MetaLinksDB; metabolite binding; score 322
99. MC4R (Melanocortin receptor 4): listed by MetaLinksDB; metabolite binding; score 322
100. MC5R (Melanocortin receptor 5): listed by MetaLinksDB; metabolite binding; score 322
101. MCHR1 (Melanin-concentrating hormone receptor 1): listed by MetaLinksDB; metabolite binding; score 322
102. MCHR2 (Melanin-concentrating hormone receptor 2): listed by MetaLinksDB; metabolite binding; score 322
103. MLNR (Motilin receptor): listed by MetaLinksDB; metabolite binding; score 322
104. NMBR (Neuromedin-B receptor): listed by MetaLinksDB; metabolite binding; score 322
105. NMUR1 (Neuromedin-U receptor 1): listed by MetaLinksDB; metabolite binding; score 322
106. NMUR2 (Neuromedin-U receptor 2): listed by MetaLinksDB; metabolite binding; score 322
107. NPBWR2 (Neuropeptides B/W receptor type 2): listed by MetaLinksDB; metabolite binding; score 322
108. NPFFR1 (Neuropeptide FF receptor 1): listed by MetaLinksDB; metabolite binding; score 322
109. NPFFR2 (Neuropeptide FF receptor 2): listed by MetaLinksDB; metabolite binding; score 322
110. NPSR1 (Neuropeptide S receptor): listed by MetaLinksDB; metabolite binding; score 322
111. NPY1R (Neuropeptide Y receptor type 1): listed by MetaLinksDB; metabolite binding; score 322
112. NPY2R (Neuropeptide Y receptor type 2): listed by MetaLinksDB; metabolite binding; score 322
113. NPY4R (Neuropeptide Y receptor type 4): listed by MetaLinksDB; metabolite binding; score 322
114. NPY5R (Neuropeptide Y receptor type 5): listed by MetaLinksDB; metabolite binding; score 322
115. NTSR1 (Neurotensin receptor type 1): listed by MetaLinksDB; metabolite binding; score 322
116. NTSR2 (Neurotensin receptor type 2): listed by MetaLinksDB; metabolite binding; score 322
117. OPN1LW (Long-wave-sensitive opsin 1): listed by MetaLinksDB; metabolite binding; score 950
118. OPN1SW (Short-wave-sensitive opsin 1): listed by MetaLinksDB; metabolite binding; score 937
119. OPN3 (Opsin-3): listed by MetaLinksDB; metabolite binding; score 397
120. OPN4 (Melanopsin): listed by MetaLinksDB; metabolite binding; score 834
121. OPN5 (Opsin-5): listed by MetaLinksDB; metabolite binding; score 411
122. OPRD1 (Delta-type opioid receptor): listed by MetaLinksDB; metabolite binding; score 322
123. OPRK1 (Kappa-type opioid receptor): listed by MetaLinksDB; metabolite binding; score 322
124. OPRL1 (Nociceptin receptor): listed by MetaLinksDB; metabolite binding; score 322
125. OPRM1 (Mu-type opioid receptor): listed by MetaLinksDB; metabolite binding; score 322
126. OXTR (Oxytocin receptor): listed by MetaLinksDB; metabolite binding; score 322
127. PRLHR (Prolactin-releasing peptide receptor): listed by MetaLinksDB; metabolite binding; score 322
128. PROKR1 (Prokineticin receptor 1): listed by MetaLinksDB; metabolite binding; score 322
129. PROKR2 (Prokineticin receptor 2): listed by MetaLinksDB; metabolite binding; score 322
130. PTGDR (Prostaglandin D2 receptor): listed by MetaLinksDB; metabolite binding; score 397
131. PTGER1 (Prostaglandin E2 receptor EP1 subtype): listed by MetaLinksDB; metabolite binding; score 322
132. PTGER2 (Prostaglandin E2 receptor EP2 subtype): listed by MetaLinksDB; metabolite binding; score 322
133. PTGER3 (Prostaglandin E2 receptor EP3 subtype): listed by MetaLinksDB; metabolite binding; score 322
134. PTGER4 (Prostaglandin E2 receptor EP4 subtype): listed by MetaLinksDB; metabolite binding; score 322
135. PTGFR (Prostaglandin F2-alpha receptor): listed by MetaLinksDB; metabolite binding; score 322
136. PTGIR (Prostacyclin receptor): listed by MetaLinksDB; metabolite binding; score 322
137. QRFPR (Pyroglutamylated RF-amide peptide receptor): listed by MetaLinksDB; metabolite binding; score 322
138. RARA (Retinoic acid receptor alpha): listed by MEBOCOST; metabolite nuclear receptor
139. RARB (Retinoic acid receptor beta): listed by MEBOCOST; metabolite nuclear receptor
140. RARG (Retinoic acid receptor gamma): listed by MEBOCOST; metabolite nuclear receptor
141. RHO (Rhodopsin): listed by MetaLinksDB; metabolite binding; score 997
142. RXFP3 (Relaxin-3 receptor 1): listed by MetaLinksDB; metabolite binding; score 322
143. RXFP4 (Relaxin-3 receptor 2): listed by MetaLinksDB; metabolite binding; score 322
144. RXRA (Retinoic acid receptor RXR-alpha): listed by MEBOCOST; metabolite nuclear receptor
145. RXRB (Retinoic acid receptor RXR-beta): listed by MEBOCOST; metabolite nuclear receptor
146. RXRG (Retinoic acid receptor RXR-gamma): listed by MEBOCOST; metabolite nuclear receptor
147. SSTR1 (Somatostatin receptor type 1): listed by MetaLinksDB; metabolite binding; score 322
148. SSTR2 (Somatostatin receptor type 2): listed by MetaLinksDB; metabolite binding; score 322
149. SSTR4 (Somatostatin receptor type 4): listed by MetaLinksDB; metabolite binding; score 322
150. SSTR5 (Somatostatin receptor type 5): listed by MetaLinksDB; metabolite binding; score 322
151. STRA6 (Receptor for retinol uptake STRA6): listed by MEBOCOST; metabolite transporter; PMID 27830500
152. TAAR1 (Trace amine-associated receptor 1): listed by MetaLinksDB; metabolite binding; score 322
153. TAAR2 (Trace amine-associated receptor 2): listed by MetaLinksDB; metabolite binding; score 322
154. TAAR5 (Trace amine-associated receptor 5): listed by MetaLinksDB; metabolite binding; score 322
155. TAAR6 (Trace amine-associated receptor 6): listed by MetaLinksDB; metabolite binding; score 322
156. TAAR8 (Trace amine-associated receptor 8): listed by MetaLinksDB; metabolite binding; score 322
157. TBXA2R (Thromboxane A2 receptor): listed by MetaLinksDB; metabolite binding; score 322
158. TRHR (Thyrotropin-releasing hormone receptor): listed by MetaLinksDB; metabolite binding; score 633
159. UTS2R (Urotensin-2 receptor): listed by MetaLinksDB; metabolite binding; score 322